ING1
Organism: Homo sapiens
Identifier: Q9UK53
Protein name: Inhibitor of growth protein 1

Regulation collected from pathway and interaction resources:
1. CHEK1 (Serine/threonine-protein kinase Chk1) acts on ING1 [HPRD, PhosphoSite, iPTMnet; PMID 17585055, 18388957]
2. SRC (Proto-oncogene tyrosine-protein kinase Src) inhibits ING1 [SIGNOR; PMID 23585863]
3. Signalling regulators without a cited paper, each acts on ING1: CDK1 [HPRD, PhosphoSite, iPTMnet]
4. TP53 (Cellular tumor antigen p53) induces transcription of ING1 [ExTRI, RegNetwork, TRED, TRRUST, DoRothEA confidence A; PMID 10554029, 10660101, 10754201, 11956069, 14522900, 16440314, 16465410, 17332334, 9440695]
5. AR (Androgen receptor) regulates transcription of ING1 [HTRIdb; PMID 20610535]
6. E2F4 (Transcription factor E2F4) regulates transcription of ING1 [HTRIdb, JASPAR, PAZAR, DoRothEA confidence C; PMID 17531812]
7. RUNX3 (Runt-related transcription factor 3) induces transcription of ING1 [SIGNOR, TRRUST, DoRothEA confidence D; PMID 17956589]
8. hsa-miR-203a-3p targets the mRNA of ING1 [miRTarBase; PMID 23462723]
9. hsa-miR-622 targets the mRNA of ING1 [miRecords; PMID 21528065]
10. hsa-miR-662 targets the mRNA of ING1 [miRTarBase; PMID 21528065]
11. Phosphorylation at Ser126 by CHEK1 [PhosphoSite]; CDK1 [PhosphoSite]
12. Phosphorylation at Ser269 by CHEK1 [HPRD, PhosphoSite]; CDK1 [HPRD, PhosphoSite]
13. Binding partners, no direction known: COPS2 [SPIKE; PMID 17929852]; EP300 [HPRD, SPIKE; PMID 12015309, 16713569]; MRGBP [HPRD, SPIKE; PMID 12963728, 17145710]; NQO1 [HPRD, SPIKE; PMID 18388957]; PCNA [DIP, HPRD, SPIKE; PMID 11682605, 12015309, 16713569]; RBBP4 [HPRD, SPIKE; PMID 15451426, 16713569]; SAP30 [HINT, HPRD, SPIKE; PMID 11784859, 33961781, 15451426, 16713569]

Intercellular roles and location: intracellular